Pathway figure: Cytokine-Laden Extracellular Vesicles Predict Patient Prognosis after Cerebrovascular Accident
Paper: Cytokine-Laden Extracellular Vesicles Predict Patient Prognosis after Cerebrovascular Accident. Anthony Fringuello, et al. Int J Mol Sci. 2021 Aug;22(15):7847. PMC8345931, F8
Possible Homo sapiens genes, matched automatically to the figure's text: PPBP, CCL15, TNF, CXCL17, KITLG, CCL24, AIP, CD80, CD86, USF2, CCL13, CCL7

Caption: Ingenuity Core Analyses/Comparison Analyses generated networks (top 2 shown). The top 2 derived networks (out of 14; network scores from 25 down to 1) using IPA-extracted pathway data are shown. Network scores are derived from a right-tailed Fisher’s exact test, where scores as p-score = −log10 (p values) indicate probabilities of random protein associations based on focus molecules in a total gene group. Focus molecules are nodes from which networks initiate. Higher cytokine scores are indicated by red shading and lower values by green shading, relative to their representation in stroke patients vs. healthy donors. Proteins clustered within the top networks/associated functions as derived from IPA algorithms are shown as members of “interactomes”. Proteins from the arrays are labeled in larger bold font, with the background color described above. Solid lines (edges) = direct connections between/among proteins; dashed lines = indirect interactions. Dark blue lines = connections between array proteins; light blue lines = known interactions between array proteins and other proteins in the interactome derived from the Ingenuity Knowledgebase. (A) Network 1, “Cellular Movement; Hematological System Development & Function; Immune Cell Trafficking”. (B) Network 2, “Cell Signaling; Cell-Cell Signaling & Interaction; Cellular Growth & Proliferation”.
